CAAX protease
KEGG reaction R09845

[Equation]
S-Farnesyl protein + H2O <=> Protein C-terminal S-farnesyl-L-cysteine + Peptide

[Compounds]
- H2O (C00001, H2O)
- Peptide (C00012, C2H4NO2R(C2H2NOR)n)
- Protein C-terminal S-farnesyl-L-cysteine (C04506, C20H33N2O3SR(C2H2NOR)n)
- S-Farnesyl protein (C20120, C26H39N5O6SR4(C2H2NOR)n)

[Substrate-product pairs]
- Protein C-terminal S-farnesyl-L-cysteine / S-Farnesyl protein (RC00141)

[Pathways]
- Terpenoid backbone biosynthesis (map00900)
- Biosynthesis of secondary metabolites (map01110)

[Enzymes]
- Ste24 endopeptidase (EC 3.4.24.84)
- (EC 3.4.22.-)

[Orthologs]
- STE24 endopeptidase (STE24, K06013): human ZMPSTE24; budding yeast STE24; Arabidopsis ATSTE24
- intramembrane prenyl-peptidase (RCE1, FACE2, K08658): human RCE1; budding yeast RCE1; Arabidopsis FACE2
